Organism: Rhodococcus jostii (strain RHA1)

Member: Biphenyl 2,3-dioxygenase, ferredoxin component, gene bphA3 (RHA1_ro08058), UniProt Q53124
  Cofactors: [2Fe-2S] cluster
  Function: Ferredoxin component of the biphenyl dioxygenase system that catalyzes the stereospecific dihydroxylation of the aromatic ring of biphenyl, yielding a dihydrodiol compound. Is likely involved in biphenyl degradation that allows growth of Rhodococcus sp. strain RHA1 on biphenyl as the sole source of carbon and energy. The dioxygenase system can also use naphtalene and 4-chlorobiphenyl (4-CB) as substrates, as well as some polychlorinated biphenyls (PCB) such as 2,2'-dichlorobiphenyl, 2,3-dichlorobiphenyl and 2,5,2'-trichlorobiphenyl. It exhibits weak activity toward dibenzofuran and dibenzo-p-dioxin. Electrons are transferred from NADH to the [2Fe-2S] cluster in BphA1 via FAD of BphA4 and [2Fe-2S] cluster of BphA3.
  Evidence for the pathway: curator inference (PMID:7793929)
Member: Biphenyl 2,3-dioxygenase, ferredoxin reductase component, gene bphA4 (RHA1_ro08057), UniProt Q0S032, EC 1.18.1.3
  2 reduced [2Fe-2S]-[ferredoxin] + NAD(+) + H(+) = 2 oxidized [2Fe-2S]-[ferredoxin] + NADH [RHEA:16521] PMID:17420585
  Cofactors: FAD
  Evidence for the pathway: curator inference (PMID:7793929)
Member: 4-hydroxy-2-oxovalerate aldolase, gene bphF (RHA1_ro10138), UniProt O05151, EC 4.1.3.39
  (S)-4-hydroxy-2-oxopentanoate = acetaldehyde + pyruvate [RHEA:22624]
  Function: Catalyzes the reversible retro-aldol cleavage of 4-hydroxy-2-oxovalerate to pyruvate and acetaldehyde.

Sub-pathway: 2-hydroxy-2,4-pentadienoate and benzoate from biphenyl
Step 1 of 4: Biphenyl 2,3-dioxygenase subunit alpha, gene bphA1 (RHA1_ro08060), UniProt Q53122, EC 1.14.12.18
  biphenyl + NADH + O2 + H(+) = (2R,3S)-3-phenylcyclohexa-3,5-diene-1,2-diol + NAD(+) [RHEA:18165] PMID:17420585
  Cofactors: [2Fe-2S] cluster, Fe cation
  Function: Part of the oxygenase component of the biphenyl dioxygenase system that catalyzes the stereospecific dihydroxylation of the aromatic ring of biphenyl, yielding a dihydrodiol compound. Is essential for biphenyl degradation and growth of Rhodococcus sp. strain RHA1 on biphenyl as the sole source of carbon and energy. Can also use naphtalene and 4-chlorobiphenyl (4-CB) as substrates, as well as some polychlorinated biphenyls (PCB) such as 2,2'-dichlorobiphenyl, 2,3-dichlorobiphenyl and 2,5,2'-trichlorobiphenyl. Exhibits weak activity toward dibenzofuran and dibenzo-p-dioxin. Electrons are transferred from NADH to the [2Fe-2S] cluster in BphA1 via FAD of BphA4 and [2Fe-2S] cluster of BphA3.
  Evidence for the pathway: experimental (PMID:7793929)
Step 1 of 4: Biphenyl 2,3-dioxygenase subunit beta, gene bphA2 (RHA1_ro08059), UniProt Q53123, EC 1.14.12.18
  biphenyl + NADH + O2 + H(+) = (2R,3S)-3-phenylcyclohexa-3,5-diene-1,2-diol + NAD(+) [RHEA:18165] PMID:17420585
  Function: Part of the oxygenase component of the biphenyl dioxygenase system that catalyzes the stereospecific dihydroxylation of the aromatic ring of biphenyl, yielding a dihydrodiol compound. Is likely involved in biphenyl degradation that allows growth of Rhodococcus sp. strain RHA1 on biphenyl as the sole source of carbon and energy. Can also use naphtalene and 4-chlorobiphenyl (4-CB) as substrates, as well as some polychlorinated biphenyls (PCB) such as 2,2'-dichlorobiphenyl, 2,3-dichlorobiphenyl and 2,5,2'-trichlorobiphenyl. Exhibits weak activity toward dibenzofuran and dibenzo-p-dioxin. Electrons are transferred from NADH to the [2Fe-2S] cluster in BphA1 via FAD of BphA4 and [2Fe-2S] cluster of BphA3.
  Evidence for the pathway: curator inference (PMID:7793929)

Pathway: biphenyl degradation (xenobiotic degradation) in Rhodococcus jostii (strain RHA1).
